BIM 23206
Homo sapiens, Comparative Toxicogenomics Database, MeSH C519496

Interactions in context:
- [BIM 23206 results in increased activity of SSTR5 protein] which results in decreased expression of CCND1 protein (PMID 16954443)
- [BIM 23206 results in increased activity of SSTR5 protein] which results in increased expression of CDKN1B protein (PMID 16954443)

Effects on cell and tissue processes:
- [BIM 23206 results in increased activity of SSTR5 protein] which results in decreased cell population proliferation, in Somatotrophs, Tumor Cells, Cultured (PMID 16954443)
